ADPRS (Homo sapiens): relations recorded in HumanCyc
The pairs below are inferred automatically from reactions and complexes. Any citations are for those, not for the pair itself.

ADPRS catalyses a step that precedes the step catalysed by ADPRM; NUDT5 [PMID 27257257]; NUDT9; TRPM2.
ADPRS controls production of ADP-D-ribose(2-) [PMID 16278211, 17991898, 22433848].